CHCHD2
Organism: Homo sapiens

Complexes listed under this subunit:
- CHCHD2 x6 [PDB; PDB:9oyt, PDB:9oyr]